Relations of Homo sapiens CCDC18-AS1 in Comparative Toxicogenomics Database, through Pathway Commons
This database curates links between chemicals and genes. Its gene-to-gene pairs are inferred by rule, often only because both genes are linked to the same chemical, so the cited papers may not show a direct effect.

CCDC18-AS1 has its expression controlled by NOG [PMID 27188386].
CCDC18-AS1 is affected by Lactic Acid [PMID 30851411]; N,N-diethyl-m-toluamide [PMID 28991164]; N-methyl-4-phenylpyridinium [PMID 24810058]; cisplatin [PMID 27392435]; dorsomorphin [PMID 27188386]; fipronil [PMID 28991164]; sodium arsenite [PMID 34032870]; sunitinib [PMID 31533062]; valproic acid [PMID 26272509, 27188386].